Aberrant expression of long non-coding RNAs (lncRNAs) is involved in brain glioma development
Aberrant expression of long non-coding RNAs (lncRNAs) is involved in brain glioma development. Yi Ding, et al. Arch Med Sci. 2020;16(1):177-188. PMC6963149, F2

Pathway analysis of aberrantly expressed transcripts in gliomas. A – Key genes belonging to the “GLIOMA” signaling pathway (KEGG: hsa05214), including PDGF, SHC, MDM2, and EGFR, also exhibit close relationships with lncRNAs. B – Pathway-associated down-regulated mRNAs are provided. C – Pathway-associated up-regulated mRNAs are provided

Candidate Homo sapiens genes, from OCR of the figure and alias matching: DAO, SHE, OCEL1, PTEN, MTOR, MDM2, EGFR
